Niclosamide
Oncomelania hupensis, Comparative Toxicogenomics Database, MeSH D009534

Effects on cell and tissue processes:
- Niclosamide analog results in increased metabolic process, in Tissues (PMID 32533936)
- [Niclosamide analog results in increased metabolic process] which results in increased abundance of Alanine, in Tissues (PMID 32533936)
- [Niclosamide analog results in increased metabolic process] which results in increased abundance of beta-Alanine, in Tissues (PMID 32533936)
- [Niclosamide analog results in increased metabolic process] which results in increased abundance of Choline, in Tissues (PMID 32533936)
- [Niclosamide analog results in increased metabolic process] which results in increased abundance of Glucose, in Tissues (PMID 32533936)
- [Niclosamide analog results in increased metabolic process] which results in increased abundance of Maltose, in Tissues (PMID 32533936)
- [Niclosamide analog results in increased metabolic process] which results in increased abundance of Succinic Acid, in Tissues (PMID 32533936)
